haloperidol decanoate
Rattus norvegicus, Comparative Toxicogenomics Database, MeSH C033563

Effects on cell and tissue processes:
- [haloperidol decanoate co-treated with Dietary Fats] results in increased response to oxidative stress, in Corpus Striatum (PMID 15936064)
- [haloperidol decanoate co-treated with Dietary Fats] results in increased response to oxidative stress, in Substantia Nigra (PMID 15936064)
